Rsu1 (MGI:MGI:103040)
Organism: Mus musculus
Type: Gene Ontology causal activity model

Annotated activities:
- Rsu1 acts causally upstream of or within positive regulation of neural precursor cell proliferation (occurs in brain subventricular zone) [genetic interaction: PMID 24719101]
- Rsu1 has no recorded molecular function [no data found: GO_REF:0000015]
- Rsu1 acts causally upstream of or within Ras protein signal transduction [mutant phenotype: PMID 1508180]
- Rsu1 acts causally upstream of or within positive regulation of neural precursor cell proliferation (occurs in dentate gyrus) [genetic interaction: PMID 24719101]